A KEGG ortholog group

Pathways
Cell cycle (map04110)
Cell cycle - yeast (map04111)
Meiosis - yeast (map04113)
Oocyte meiosis (map04114)
Human T-cell leukemia virus 1 infection (map05166)

Functional classification
KEGG Orthology (KO) > Brite Hierarchies > Protein families: metabolism > Peptidases and inhibitors
KEGG Orthology (KO) > Brite Hierarchies > Protein families: genetic information processing > Chromosome and associated proteins
Enzymes > 3. Hydrolases > 3.4  Acting on peptide bonds (peptidases) > 3.4.22  Cysteine endopeptidases > 3.4.22.49  this ortholog
Peptidases and inhibitors > Cysteine peptidases > Family C50: separase family
Chromosome and associated proteins > Eukaryotic type > Sister chromatid separation proteins > this ortholog

This ortholog is separase.
KEGG ortholog K02365
Symbol: ESP1
EC: 3.4.22.49

Genes in model organisms
Homo sapiens (human): ESPL1
Mus musculus (house mouse): Espl1
Caenorhabditis elegans (nematode): sep-1, ZK430.5
Saccharomyces cerevisiae (budding yeast): ESP1
Arabidopsis thaliana (thale cress): ESP
Rattus norvegicus (rat): Espl1
Danio rerio (zebrafish): espl1
Schizosaccharomyces pombe (fission yeast): cut1
Oryza sativa japonica (Japanese rice): 4330866

References
Waizenegger I et al. Regulation of human separase by securin binding and autocleavage. Curr Biol 12:1368-78 (2002) doi:10.1016/S0960-9822(02)01073-4
